A pathway in Coffea arabica.

Interactions (the order is not curated; it follows the arrows of the diagram):
1. xanthosine monophosphate is converted to xanthosine
2. xanthosine is converted to 7-methylxanthosine (catalysed by CaXMT1 (LOC113708510))
3. 7-methylxanthosine is converted to 7-methylxanthine
4. 7-methylxanthine is converted to theobromine (catalysed by (CaMXMT1(CTS1) (LOC113707907), CaMXMT2(CTS2) (LOC113710465)), CCS1 (LOC113688632), CaDXMT1 (LOC113697595))
5. theobromine is converted to caffeine (catalysed by CCS1 (LOC113688632), CaDXMT1 (LOC113697595))

Genes and proteins (5): LOC113707907, LOC113708510, LOC113688632, LOC113710465, LOC113697595

Metabolites: xanthosine (CHEBI:18107), caffeine (CHEBI:27732), xanthosine monophosphate (CHEBI:15652), theobromine (CHEBI:28946), 7-methylxanthosine (CHEBI:49310), 7-methylxanthine (CHEBI:48991)

Pathway name: Caffeine synthesis
Coffea arabica pathway, WikiPathways WP5586
Classified as: classic metabolic pathway

Coffea arabica caffeine synthesis pathway.

Literature for components:
- xanthosine: PMID 12746542
- caffeine: PMID 12746542
- xanthosine monophosphate: PMID 12746542
- theobromine: PMID 12746542
- 7-methylxanthosine: PMID 12746542
- CaMXMT1(CTS1) (LOC113707907): PMID 12746542
- CaXMT1 (LOC113708510): PMID 12746542
- CCS1 (LOC113688632): PMID 12746542
- CaMXMT2(CTS2) (LOC113710465): PMID 12746542
- CaDXMT1 (LOC113697595): PMID 12746542
- 7-methylxanthine: PMID 12746542
References:
- Uefuji H et al. (2003) Molecular cloning and functional characterization of three distinct N-methyltransferases involved in the caffeine biosynthetic pathway in coffee plants. Plant Physiol. PMID 12746542